Reaction: UTP + alpha-D-glucosamine 1-phosphate + H(+) = UDP-alpha-D-glucosamine + diphosphate
Mass and charge balanced.
Compounds:
- UTP (MNXM1101474; chebi:46398), C9H11N2O15P3, charge -4, SMILES O=C1C=CN([C@@H]2O[C@H](COP(=O)([O-])OP(=O)([O-])OP(=O)([O-])[O-])[C@@H](O)[C@H]2O)C(=O)N1
- alpha-D-glucosamine 1-phosphate (MNXM1364052; chebi:58516), C6H13NO8P, charge -1, SMILES [NH3+][C@H]1[C@@H](OP(=O)([O-])[O-])O[C@H](CO)[C@@H](O)[C@@H]1O
- H(+) (MNXM1; mnx:PROTON), H, charge 1, SMILES [H+]
- UDP-alpha-D-glucosamine (MNXM1104814; chebi:78718), C15H24N3O16P2, charge -1, SMILES [NH3+][C@H]1[C@@H](OP(=O)([O-])OP(=O)([O-])OC[C@H]2O[C@@H](N3C=CC(=O)NC3=O)[C@H](O)[C@@H]2O)O[C@H](CO)[C@@H](O)[C@@H]1O
- diphosphate (MNXM11; chebi:33019), HO7P2, charge -3, SMILES [H]OP(=O)([O-])OP(=O)([O-])[O-]

The same reaction in each source database:
- SABIO-RK: UTP + D-Glucosamine 1-phosphate = Diphosphate + UDPglucosamine
- ModelSEED: UTP + D-Glucosamine1-phosphate = PPi + UDP-glucosamine

Names: UAGDP2; UDP-glucosaminediphosphorylase; UDP-N-acetylglucosamine diphosphorylase
EC numbers: 2.7.7.23 (UDP-N-acetylglucosamine diphosphorylase)
Source identifiers: SABIO-RK 15910, ModelSEED rxn10996
MetaNetX MNXR188949
